Canonical Wnt signalling pathway and its APC partner in colon cancer development
The canonical Wnt signalling pathway and its APC partner in colon cancer development. Jean Schneikert, et al. Gut. 2007 Mar;56(3):417-425. PMC1856802, F6

Functions attributed to adenomatous polyposis coli (APC) and interacting partners (A). APC, represented by the red disc, controls polarised cell division (asymmetric stem cell division and symmetric epithelial cell division), migration, axonal growth and chromosomal segregation. These functions may reflect a common molecular mechanism, the control of microtubules dynamics. The bold D indicates a dominant function of truncated APC over full‐length APC. (B) APC interacts with several proteins involved in the regulation of cytoskeleton dynamics, which have been linked to either cell migration (blue) or polarised cell division (green). ASEF, APC‐stimulated guanine nucleotide exchange factor; hDLG, human Disc Large; IQGAP1, IQ domain‐containing, GTPase‐activating protein; mDIA, diaphanous; KAP3, kinesin super family‐associated protein 3; EB1, end binding 1.
